Pathway figure: Current Adenosinergic Therapies: What Do Cancer Cells Stand to Gain and Lose?
Paper: Current Adenosinergic Therapies: What Do Cancer Cells Stand to Gain and Lose?. Jana Kotulová, et al. Int J Mol Sci. 2021 Nov;22(22):12569. PMC8617980, F2
Text mining of the figure suggests these Homo sapiens genes: NANOG, AR, ADO
Text mining of the figure suggests these Mus musculus genes: Hif1a, Caf, Nanog, Ar, Ado

Caption: Selected aspects of the multilevel impact of novel adenosinergic therapies. (A) At the primary tumour site and (B) distant tumour site, the blockage of CD39/73 by mAbs attenuates the generation of eADO from its precursor ATP. Simultaneously, CD73 exerts an ambiguous role in tissue structure maintenance and stroma remodelling (dashed line). Targeting of the A2AR transduction pathway with small-molecule antagonists results in inhibition of ADO-mediated immunosuppression and production of TGF-β, which is necessary for maturation of myeloid cells into MDSC. Blockage of A2AR positively affects EVs production, as suggested by preliminary reports. Antagonism of A2BR attenuates the effects of hypoxia-driven tumour progression and radioresistance while downregulating cellular reprogramming and the EMT process. Additionally, A2BR modulates TGF-β production in a manner that depends on cell type and related factors and thus has an ambiguous effect on tissue structure. Blocking A2BR also inhibits the polarization of macrophages to the immune-tolerant M2-like phenotype and reduces ROS generation. Controlled production of ROS stimulates angiogenesis, whereas ROS overproduction causes detrimental oxidative stress in endothelial cells leading to cell death. A2BR could thus have both proangiogenic and anti-angiogenic effects. (C) Commensal bacteria in the gut release inosine into the lamina propria, which stimulates the differentiation of naïve T cells into Th1 in an A2AR-dependent manner specific to intestinal T cells. Activated Th1 cells then facilitate ICI therapy. Therefore, while exerting anticancer effects at the tumour site, the inhibition of A2AR could potentially limit the effectiveness of immuno-therapy. A1R, adenosine A1 receptor; A2AR, adenosine A2A receptor; A2BR, adenosine A2B receptor; A3R, adenosine A3 receptor; AMP, adenosine 5′-monophosphate; ATP, adenosine 5′-triphosphate; CAF, cancer-associated fibroblast; eADO, extracellular adenosine; ECM, extracellular matrix; EMT, epithelial-mesenchymal transition; EV, extracellular vesicle; HIF-1α, hypoxia-inducible factor 1α; ICI, immune checkpoint inhibitor; IL-10, interleukin-10; IL-6, interleukin-6; mAb, monoclonal antibody; MDSC, myeloid-derived suppressor cell; ROS, reactive oxygen species; Teff, T effector cell; TGF-β, transforming growth factor β; Th1, T helper cell type 1; Treg, T regulatory cell; VEGF, vascular endothelial growth factor.
